EC 6.3.1.2: glutamine synthetase (BRENDA) (part 1 of 15)
Reaction: ATP + L-glutamate + NH3 = ADP + phosphate + L-glutamine
Class: Ligases > Forming carbon-nitrogen bonds > Acid—ammonia (or amine) ligases (amide synthases)
Synonyms: GS, L-Glutamine synthetase, Glutamylhydroxamic synthetase, Synthetase, glutamine, Glutamine synthetase, Chloroplast GS2, Clone lambda-GS28, Clone lambda-GS31, Clone lambda-GS8, Cytoplasmic GS3, Cytosolic GS1, Gln isozyme alpha, Gln isozyme beta, Gln isozyme gamma, Glutamate--ammonia ligase, GS(1), GS1, GS107, GS112, GS117, GS122, GS2, GSI, GSII, GSIII, Isozyme delta, N47/N48, S2205/S2287, GS-II, GlnA, GLN2, GLN1,3, GLN1,4, OsGLN1,1, OsGLN1,2, glutamine synthetase type III, GLN1,1, GLN1,2, type I glutamine synthetase, GlnA2, GS1a, GS1 kinase, type III glutamine synthetase, GlnN, L-glutamate:ammonia ligase (ADP-forming), glutamine synthetase type II, glutamine synthetase I, GS type I, GluA, GLUL, GlnR, gamma-glutamyl:ammonia ligase, ATP glutamate-ammonia ligase, GlnA1, L-glutamate:ammonia ligase, GS type-1, TAase, protein transacetylase, GlnA3, GlnA4, glnA-1, GS1-1, gamma-glutamyl transferase, SSO0366, GS3, MM_0964, gamma-glutamylhydroxamate synthetase, glutamate-ammonia ligase, AmGLN1, Gln1;1, Gln synthetase, Gln1;2, Gln1;3, Gln1;4, Gln1;5, GS12, GS2a, glutamine synthetase cytosolic isozyme 1, GS1beta1, glutamine synthetase cytosolic isozyme 2, GS1gamma1, GS1-2, MtGS, GLN1-1, GLN1-2, LDBPK_060370, LdGS
MetaCyc pathways: L-aspartate degradation II (aerobic); L-aspartate degradation III (anaerobic); L-glutamine biosynthesis I; ammonia assimilation cycle I; ammonia assimilation cycle II; ammonia assimilation cycle III; methylamine degradation II
BRENDA pathways: glutamate and glutamine metabolism
KEGG pathways: Alanine, aspartate and glutamate metabolism; Glyoxylate and dicarboxylate metabolism; Microbial metabolism in diverse environments; Nitrogen metabolism

Protein in Mycobacterium tuberculosis: glnA1 (P9WN39) [Harth 1997, Gill 2002, Mehta 2004, Krajewski 2005, Berlicki 2008, Nilsson 2009, Couturier 2015, Kosikowska 2016, Mowbray 2014]; studied in [Harth 1994, Singh 2005, Odell 2009, Gising 2012]; glnA1 (P9WN39) (gene glnA1) [Nordqvist 2008]; four highly homolgous GSI protein sequences GlnA1, encoded by gene Rv2220, GlnA2, GlnA3, and GlnA4 [Harper 2008]; glnA3 (O07752), MT2928 (O33342), glnA1 (P9WN39) (glnA3 (O07752): gene glnA3 or gene Rv1878, encoding isozyme GlnA3; MT2928 (O33342): gene glnA4 or gene Rv2860c, encoding isozyme GlnA4; glnA1 (P9WN39): gene glnA1 or gene Rv2220 encoding isozyme GlnA1; glnA1 (P9WN39): gene glnA2 or gene Rv2222c encoding isozyme GlnA2) [Harth 2005]; glnA1 (P9WN39) (glnA1 (P9WN39): gene glnA2; glnA1 (P9WN39): gene glnA1) [Hotter 2008]
Reaction and mechanism in Mycobacterium tuberculosis: ATP + L-glutamate + NH3 = ADP + phosphate + L-glutamine (reaction mechanism) [Berlicki 2008]; ATP + L-glutamate + NH3 = ADP + phosphate + L-glutamine (in the first step of catalysis, a tightly bound, activated intermediate, gamma-glutamyl phosphate, is formed when the terminal phosphate of ATP is transferred to the carboxylate side chain of the substrate glutamate. In the second step, an enzyme-bound ammonium ion is deprotonated, forming ammonia that attacks the carbonyl carbon of gamma-glutamyl phosphate to form a tetrahedral intermediate. The enzyme subsequently releases free phosphate and glutamine) [Mowbray 2014]
Natural substrates and products in Mycobacterium tuberculosis: ATP + L-Glu + NH4+ -> ? (roles of the enzyme in pathogenesis of Mycobacterium tuberculosis infection: 1. synthesis of Glu, that is a major component of the cell wall of pathogenic mycobacteria, 2. modulation of the NH4+ level in the Mycobacterium tuberculosis phagosome) [Harth 1994]; ATP + glutamate + NH4+ -> ADP + phosphate + L-glutamine (central enzyme of nitrogen metabolism, postulated to be necessary for the synthesis of the cell wall component poly(L-glutamine-L-glutamate)) [Gill 2002]; essential enzyme involved in the pathogenicity of Mycobacterium tuberculosis [Singh 2005]; ATP + L-glutamate + NH3 -> ADP + phosphate + L-glutamine (glnA1 is essential for Mycobacterium tuberculosis virulence) [Nordqvist 2008]; ATP + L-glutamate + NH3 -> ADP + phosphate + L-glutamine (only GlnA1 appears to be the functional enzyme involved in nitrogen metabolism in vivo in the organism, the enzyme is involved in the regulation of nitrogen metabolism and nitrogen fixation via the incorporation of ammonia the glutamine synthetase/glutamate synthase, GS/GOGAT, pathway, overview. GlnA1 is associated with virulence and pathogenicity in Mycobacterium tuberculosis) [Harper 2008]; ATP + L-glutamate + NH3 -> ADP + phosphate + L-glutamine [Berlicki 2008, Hotter 2008, Mowbray 2014]; 2 ATP + 2 L-glutamate + 2 NH3 -> 2 ADP + 2 phosphate + D-glutamine + D-isoglutamine (GlnA2 catalyses the synthesis of D-glutamine and D-isoglutamine and is essential for bacterial growth) [Harth 2005]; ATP + L-glutamate + NH3 -> ADP + phosphate + L-glutamine (GlnA1 catalyses the synthesis of L-glutamine and is nonessential for bacterial growth) [Harth 2005]; ATP + L-glutamate + NH3 -> ADP + phosphate + L-glutamine (GlnA3 catalyses the synthesis of L-glutamine and are nonessential for bacterial growth) [Harth 2005]; ATP + L-glutamate + NH3 -> ADP + phosphate + L-glutamine (GlnA4 catalyses the synthesis of L-glutamine and are nonessential for bacterial growth) [Harth 2005]; glutamine synthetase is involved in nitrogen metabolism, and four enzymes are regulating glutamine synthetase activity and/or nitrogen and glutamate metabolism: adenylyl transferase, i.e. GlnE, gamma-glutamylcysteine synthase, i.e. GshA, UDP-N-acetylmuramoylalanine-D-glutamate ligase, i.e. MurD, and glutamate racemase, i.e. MurI [Harth 2005]; ATP + L-glutamate + NH3 <=> ADP + phosphate + L-glutamine [Couturier 2015]
Substrates and products in Mycobacterium tuberculosis: ATP + L-Glu + NH4+ -> ADP + phosphate + L-Gln [Harth 1997, Harth 1994]; GTP + L-Glu + NH4+ -> GDP + phosphate + L-Gln (45% of the activity relative to ATP) [Harth 1994]; ATP + glutamate + NH4+ -> ADP + phosphate + L-glutamine [Gill 2002, Nilsson 2009]; L-Gln + hydroxylamine + ADP -> gamma-glutamylhydroxamate + NH4+ + ? [Singh 2005]; ATP + L-glutamate + NH3 -> ADP + phosphate + L-glutamine (amino acid binding site and structure, overview) [Nordqvist 2008]; ATP + L-glutamate + NH3 -> ADP + phosphate + L-glutamine [Harper 2008]; ATP + L-glutamate + NH3 -> ADP + phosphate + L-glutamine (a two-step reaction with phosphorylation of L-glutamate by ATP to give gamma-glutamyl phosphate followed by addition of ammonia and release of phosphate resulting in L-glutamine, phopshate and ADP) [Berlicki 2008]; structure-activity relationship, overview [Berlicki 2008]; 2 ATP + 2 L-glutamate + 2 NH3 -> 2 ADP + 2 phosphate + D-glutamine + D-isoglutamine (GlnA2 catalyses the synthesis of D-glutamine and D-isoglutamine) [Harth 2005]; ATP + L-glutamate + NH3 -> ADP + phosphate + L-glutamine (GlnA1 catalyses the synthesis of L-glutamine) [Harth 2005]; ATP + L-glutamate + NH3 -> ADP + phosphate + L-glutamine (GlnA3 catalyses the synthesis of L-glutamine) [Harth 2005]; ATP + L-glutamate + NH3 -> ADP + phosphate + L-glutamine (GlnA4 catalyses the synthesis of L-glutamine) [Harth 2005]
Cofactors in Mycobacterium tuberculosis: AMP (bound by hydrophobic forces) [Gill 2002]; citrate (bound by six protein ligands) [Gill 2002]; ATP [Nordqvist 2008, Harper 2008, Berlicki 2008, Harth 2005, Hotter 2008, Gising 2012, Couturier 2015, Mowbray 2014]
Metals and ions in Mycobacterium tuberculosis: Mg2+ (required, two ions bound to enzyme) [Gill 2002]; Mn2+ (required, two ions bound to enzyme) [Gill 2002]; Mn2+ (Km: 0.025 mM) [Singh 2005]; Mg2+ [Nordqvist 2008, Harper 2008, Berlicki 2008, Harth 2005, Hotter 2008]; Mg2+ (activation up to 25 mM, inhibition above) [Nilsson 2009]; Mg2+ (required) [Couturier 2015]; Mg2+ (to be in its active state, the enzyme requires magnesium or manganese ions, located in three metal sites designated as n1-n3) [Mowbray 2014]; Mn2+ (to be in its active state, the enzyme requires magnesium or manganese ions, located in three metal sites designated as n1-n3) [Mowbray 2014]
Activators (+) in Mycobacterium tuberculosis: (R)-2-[3-(diethoxyphosphoryl)phenylamino]-3-hydroxypropionic acid [Nordqvist 2008]; (S)-2-[3-(diethoxyphosphoryl)phenylamino]-3-hydroxypropionic acid [Nordqvist 2008]; (S)-3-hydroxy-2-(3-methylsulfanylphenylamino)propionic acid [Nordqvist 2008]; (S)-3-hydroxy-2-(3-sulfamoylphenylamino)propionic acid [Nordqvist 2008]; 3-((R)-1-carboxy-2-hydroxyethylamino)benzoic acid [Nordqvist 2008]; 3-((S)-1-carboxy-2-hydroxyethylamino)benzoic acid [Nordqvist 2008]; 3-(carboxymethylamino)benzoic acid [Nordqvist 2008]; the level of glnA1 transcription is upregulated under nitrogen limitation conditions [Harper 2008]
Inhibitors (-) in Mycobacterium tuberculosis: L-methionine sulfoximine [Harth 1994, Nordqvist 2008]; L-methionine S-sulfoximine (IC50: 3 mM) [Singh 2005]; methionine sulfoximine [Krajewski 2005]; (2S)-2-amino-4-(methylsulfonyl)butanoic acid [Nordqvist 2008]; (2S,5R)-2,6-diamino-5-hydroxyhexanoic acid (docks at the amino acid binding site of the enzyme, structure, overview) [Nordqvist 2008]; (3-methanesulfinylphenylamino)acetic acid (30% inhibition at 1.0 mM) [Nordqvist 2008]; (R)-3-hydroxy-2-(3-sulfamoylphenylamino)propionic acid (33% inhibition at 1.0 mM) [Nordqvist 2008]; (S)-3-hydroxy-2-(3-methanesulfinylphenylamino)propionic acid (13% inhibition at 1.0 mM) [Nordqvist 2008]; 2-amino-4-(hydroxyamino)butanoic acid [Nordqvist 2008]; 2-oxo-2,3-dihydro-1H-benzimidazole-5-sulfonamide (24% inhibition at 1.0 mM) [Nordqvist 2008]; 3-[(1H-1,2,4-triazol-3-ylcarbonyl)amino]benzoic acid (26% inhibition at 1.0 mM) [Nordqvist 2008]; L-methionine-(S)-sulfoximine (docks at the amino acid binding site of the enzyme, structure, overview) [Nordqvist 2008]; no inhibition by L-homoserine, (R)-3-hydroxy-2-(3-methanesulfinylphenylamino)propionic acid, (R)-3-hydroxy-2-(3-methylsulfanylphenylamino)propionic acid, (3-sulfamoylphenylamino)acetic acid, (3-methylsulfanylphenylamino)acetic acid, 2-amino-3-(2-phosphonomethylphenyl)propanoic acid, 2-amino-3-(2-aminomethylphenyl)propanoic acid, and methyl 2-amino-3-(2-phosphonomethylphenyl)propanoate, inhibitor screening and docking studies, overview [Nordqvist 2008]; N-(4-hydroxy-3-sulfophenyl)glycine (48% inhibition at 1.0 mM) [Nordqvist 2008]; Phosphinothricin [Nordqvist 2008, Kosikowska 2016]; [3-(diethoxyphosphoryl)phenylamino]acetic acid (42% inhibition at 1.0 mM) [Nordqvist 2008]; a single transcriptional repressor AmtR from the TetR family is involved in enzyme regulation, AmtB is encoded by amtB clustered together with glnK in an operon, glnK encodes for a PII signaling protein which are small trimeric proteins that are able to bind 2-oxoglutarate and play a pivotal role in the regulation of nitrogen metabolism by way of controlling the activity of signal transduction components and key metabolic enzymes. GlnK is not uridylylated but rather adenylylated/de-adenylylated by GlnD [Harper 2008]; nitrogen (the activity of GlnA1 is downregulated under conditions of nitrogen excess, through covalent binding of an AMP-moiety to a conserved Tyr405 residue by GlnE, an adenylyltransferase) [Harper 2008]; (R)-methionine sulfoximine phosphate (weak inhibition compared to the S-enantiomer) [Berlicki 2008]
Inhibitors (-) in Mycobacterium tuberculosis: (S)-methionine sulfoximine phosphate (irreversible, reaction mechanism with required phosphorylation of the inhibitor molecule in the same way as substrate L-glutamate is phosphorylated) [Berlicki 2008]; structure-activity relationships and inhibitor design, overview [Berlicki 2008]; L-methionine-(S,R)-sulfoximine [Harth 2005]; L-methionine-(S,R)-sulphoximine [Harth 2005]; 2-(3-aminophenyl)-6-bromo-N-cyclopentylimidazo[1,2-a]pyridin-3-amine [Odell 2009]; 3-[6-bromo-3-(cyclopentylamino)imidazo[1,2-a]pyridin-2-yl]benzoic acid [Odell 2009, Mowbray 2014]; 3-[6-bromo-3-(cyclopentylamino)imidazo[1,2-a]pyridin-2-yl]phenol [Odell 2009, Mowbray 2014]; 5-[6-bromo-3-(cyclopentylamino)imidazo[1,2-a]pyridin-2-yl]-2-methoxyphenol [Odell 2009, Mowbray 2014]; 5-[6-iodo-3-(cyclopentylamino)imidazo[1,2-a]pyridin-2-yl]-2-methoxyphenol [Odell 2009]; [3-[6-bromo-3-(cyclopentylamino)imidazo[1,2-a]pyridin-2-yl]phenyl]methanol [Odell 2009]; 1-[(3,4-dichlorophenyl)methyl]-3,7-dimethyl-8-morpholin-4-yl-purine-2,6-dione [Nilsson 2009]; DMSO (about 15% activation at 2%) [Nilsson 2009]; Mg2+ (activiation up to 25 mM, inhibition above) [Nilsson 2009]; (2S)-2-amino-4-(S-methyl-N-phosphonosulfonimidoyl)butanoic acid [Gising 2012]; (2S)-2-amino-4-(S-methylsulfonimidoyl)butanoic acid [Gising 2012]; 2-tert-butyl-4-(6-methoxynaphthalen-2-yl)-5-phenyl-1H-imidazole [Gising 2012]; 2-[2-tert-butyl-4-(6-methoxynaphthalen-2-yl)-1H-imidazol-5-yl]pyrimidine [Gising 2012]; 3-[2-tert-butyl-5-(pyridin-4-yl)-1H-imidazol-4-yl]quinoline [Gising 2012]; 3-[4-(6-methoxynaphthalen-2-yl)-5-(pyridin-4-yl)-1H-imidazol-2-yl]phenol [Gising 2012]; 4-(2-tert-butyl-4-(6-methoxynaphthalen-2-yl)-1H-imidazol-5-yl)pyridin-2-amine [Gising 2012]; 4-[2-ethyl-4-(6-methoxynaphthalen-2-yl)-1H-imidazol-5-yl]pyridine [Gising 2012]; 4-[2-tert-butyl-4-(6-methoxynaphthalen-2-yl)-1H-imidazol-5-yl]-2-fluoropyridine [Gising 2012]; 4-[2-tert-butyl-4-(6-methoxynaphthalen-2-yl)-1H-imidazol-5-yl]-N,N-dimethylpyridin-2-amine [Gising 2012]; 4-[2-tert-butyl-4-(6-methoxynaphthalen-2-yl)-1H-imidazol-5-yl]-N-methylpyridin-2-amine [Gising 2012]; 4-[2-tert-butyl-4-(6-methoxynaphthalen-2-yl)-1H-imidazol-5-yl]pyridin-2(1H)-one [Gising 2012]; 4-[2-tert-butyl-4-(6-methoxynaphthalen-2-yl)-1H-imidazol-5-yl]pyridine [Gising 2012, Mowbray 2014]; 4-[4-(6-methoxynaphthalen-2-yl)-1H-imidazol-5-yl]pyridine [Gising 2012]; 4-[4-(6-methoxynaphthalen-2-yl)-2-(1H-pyrrol-2-yl)-1H-imidazol-5-yl]pyridine [Gising 2012]; 4-[4-(6-methoxynaphthalen-2-yl)-2-(2-phenylpropan-2-yl)-1H-imidazol-5-yl]pyridine [Gising 2012]
Inhibitors (-) in Mycobacterium tuberculosis: 4-[4-(6-methoxynaphthalen-2-yl)-2-(phenoxymethyl)-1H-imidazol-5-yl]pyridine [Gising 2012]; 4-[4-(6-methoxynaphthalen-2-yl)-2-methyl-1H-imidazol-5-yl]pyridine [Gising 2012]; 4-[4-(6-methoxynaphthalen-2-yl)-2-phenyl-1H-imidazol-5-yl]pyridine [Gising 2012]; 5-[2-tert-butyl-4-(6-methoxynaphthalen-2-yl)-1H-imidazol-5-yl]pyrimidine [Gising 2012]; synthesis and inhibitory potency of 2-tert-butyl-4,5-diarylimidazoles inhibitors, overview. No inhibition by 4-[4-(6-methoxynaphthalen-2-yl)-2-(phenoxymethyl)-1H-imidazol-5-yl]pyridine and [4-(6-methoxynaphthalen-2-yl)-5-(pyridin-4-yl)-1H-imidazol-2-yl]methanol [Gising 2012]; [4-(6-methoxynaphthalen-2-yl)-5-(pyridin-4-yl)-1H-imidazol-2-yl]methanol [Gising 2012]; (2S)-2-amino-4-(S-methanesulfonimidoyl)butanoic acid [Couturier 2015]; 4-[2-tert-butyl-4-(6-methoxynaphthalen-2-yl)-1H-imidazol-5-yl]pyridin-2-amine [Couturier 2015, Kosikowska 2016, Mowbray 2014]; 5-(2-methoxyethyl)-9-phenyl-5,10-dihydro-4H-imidazo[1,2-a]indeno[1,2-e]pyrazin-4-one [Couturier 2015]; 5-(3-methylbutyl)-9-(pyridin-3-yl)-5,10-dihydro-4H-imidazo[1,2-a]indeno[1,2-e]pyrazin-4-one [Couturier 2015]; 5-(but-3-en-1-yl)-9-(pyridin-3-yl)-5,10-dihydro-4H-imidazo[1,2-a]indeno[1,2-e]pyrazin-4-one [Couturier 2015]; 5-benzyl-9-phenyl-5,10-dihydro-4H-imidazo[1,2-a]indeno[1,2-e]pyrazin-4-one [Couturier 2015]; 5-cyclopropyl-9-(pyridin-2-yl)-5,10-dihydro-4H-imidazo[1,2-a]indeno[1,2-e]pyrazin-4-one [Couturier 2015]; 5-methyl-9-phenyl-5,10-dihydro-4H-imidazo[1,2-a]indeno[1,2-e]pyrazin-4-one [Couturier 2015]; 5-[3-(dimethylamino)propyl]-9-(3-methoxyphenyl)-5,10-dihydro-4H-imidazo[1,2-a]indeno[1,2-e]pyrazin-4-one [Couturier 2015]; 5-[3-(dimethylamino)propyl]-9-(pyridin-2-yl)-5,10-dihydro-4H-imidazo[1,2-a]indeno[1,2-e]pyrazin-4-one [Couturier 2015]; 5-[3-(dimethylamino)propyl]-9-(pyridin-3-yl)-5,10-dihydro-4H-imidazo[1,2-a]indeno[1,2-e]pyrazin-4-one [Couturier 2015]; 9-(3-chlorophenyl)-5,10-dihydro-4H-imidazo[1,2-a]indeno[1,2-e]pyrazin-4-one [Couturier 2015]; 9-(3-methoxyphenyl)-5,10-dihydro-4H-imidazo[1,2-a]indeno[1,2-e]pyrazin-4-one [Couturier 2015]; 9-(pyridin-3-yl)-5,10-dihydro-4H-imidazo[1,2-a]indeno[1,2-e]pyrazin-4-one [Couturier 2015]; 9-(quinolin-5-yl)-5,10-dihydro-4H-imidazo[1,2-a]indeno[1,2-e]pyrazin-4-one [Couturier 2015]; 9-bromo-5,10-dihydro-4H-imidazo[1,2-a]indeno[1,2-e]pyrazin-4-one [Couturier 2015]; 9-phenyl-5,10-dihydro-4H-imidazo[1,2-a]indeno[1,2-e]pyrazin-4-one [Couturier 2015]; 9-phenyl-5-(prop-2-en-1-yl)-5,10-dihydro-4H-imidazo[1,2-a]indeno[1,2-e]pyrazin-4-one [Couturier 2015]
Inhibitors (-) in Mycobacterium tuberculosis: high throughput screening of series of imidazo[1,2-a]indeno[1,2-e]pyrazin-4-ones as enzyme inhibitors, overview. None of these compounds is active on whole cell Mycobacterium tuberculosis. Structure activity relationships of 5,10-dihydro-imidazo[1,2-a]indeno[1,2-e]pyrazin-4-one derivatives [Couturier 2015]; N-(4-oxo-5,10-dihydro-4H-imidazo[1,2-a]indeno[1,2-e]pyrazin-9-yl)acetamide [Couturier 2015]; ([[(2,4-dichlorophenyl)methyl]amino]methylene)bis(phosphonic acid) [Kosikowska 2016]; ([[(2,5-dichlorophenyl)methyl]amino]methylene)bis(phosphonic acid) [Kosikowska 2016]; 3,4-dichlorophenylethylidene-1-hydroxy-1,1-bisphosphonic acid [Kosikowska 2016]; 3,5-difluorophenylaminoethylidenebisphosphonic acid [Kosikowska 2016]; 4-methylphenylethylidene-1-hydroxy-1,1-bisphosphonic acid [Kosikowska 2016]; benzylethylidene-1-hydroxy-1,1-bisphosphonic acid [Kosikowska 2016]; L-methionine-S-sulfoximine [Kosikowska 2016]; 43 bisphosphonic and bis-H-phosphinic acids of various scaffolds, bearing aromatic substituents, are synthesized and screened against recombinant enzyme from Mycobacterium tuberculosis. Some of the inhibitors are much more effective against the pathogen enzyme than against the human orthologue. Bone-targeting properties of the bisphosphonate compounds. No inhibition by [(3,5-dibromoanilino)methylene]bis(phosphonic acid), [[3,5-bis(trifluoromethyl)anilino]methylene]bis(phosphonic acid), (anilinomethylene)di(lambda5-phosphanedione), [(4-methylanilino)methylene]di(lambda5-phosphanedione), [(3,5-dichloroanilino)methylene]di(lambda5-phosphanedione), and [(4-benzylanilino)methylene]di(lambda5-phosphanedione). Molecular modeling [Kosikowska 2016]; N-(4-isopropylphenyl)aminomethylenebisphosphonic acid [Kosikowska 2016]; N-(4-methylphenyl)aminoethalidenebisphosphonic acid [Kosikowska 2016]; N-phenylaminoethalidenebisphosphonic acid [Kosikowska 2016]; N-phenylaminomethylenebisphosphonic acid [Kosikowska 2016]; phenylethylidene-1-hydroxy-1,1-bisphosphonic acid [Kosikowska 2016]; phenylmethylidene-1-hydroxy-1,1-bisphosphonic acid [Kosikowska 2016]; [(2-chloro-3-methylphenyl)(hydroxy)methylene]bis(phosphonic acid) [Kosikowska 2016]; [(2-chloroanilino)methylene]bis(phosphonic acid) [Kosikowska 2016]; [(3,4-dichloroanilino)methylene]bis(phosphonic acid) [Kosikowska 2016]; [(3,5-dichloroanilino)methylene]bis(phosphonic acid) [Kosikowska 2016, Mowbray 2014]; [(3,5-difluoroanilino)methylene]bis(phosphonic acid) [Kosikowska 2016]; [(3,5-dimethylanilino)methylene]bis(phosphonic acid) [Kosikowska 2016]
Inhibitors (-) in Mycobacterium tuberculosis: [(3,5-dimethylphenyl)(hydroxy)methylene]bis(phosphonic acid) [Kosikowska 2016]; [(3-carbamoylanilino)methylene]bis(phosphonic acid) [Kosikowska 2016]; [(3-chloroanilino)methylene]bis(phosphonic acid) [Kosikowska 2016]; [(4-benzylanilino)methylene]bis(phosphonic acid) [Kosikowska 2016]; [(4-benzylphenyl)(hydroxy)methylene]bis(phosphonic acid) [Kosikowska 2016]; [(4-chloroanilino)methylene]bis(phosphonic acid) [Kosikowska 2016]; [(4-methylanilino)methylene]bis(phosphonic acid) [Kosikowska 2016]; [2-(2,3-dichlorophenyl)-1-hydroxyethane-1,1-diyl]bis(phosphonic acid) [Kosikowska 2016]; [2-(2,6-dichloroanilino)ethane-1,1-diyl]bis(phosphonic acid) [Kosikowska 2016]; [2-(2,6-dichlorophenyl)-1-hydroxyethane-1,1-diyl]bis(phosphonic acid) [Kosikowska 2016]; [2-(3,5-dichloroanilino)ethane-1,1-diyl]bis(phosphonic acid) [Kosikowska 2016]; [2-(3,5-dimethylphenyl)-1-hydroxyethane-1,1-diyl]bis(phosphonic acid) [Kosikowska 2016]; [2-(4-benzylanilino)ethane-1,1-diyl]bis(phosphonic acid) [Kosikowska 2016]; [2-(4-chlorophenyl)-1-hydroxyethane-1,1-diyl]bis(phosphonic acid) [Kosikowska 2016]; [2-[(5,6,7,8-tetrahydronaphthalen-1-yl)amino]ethane-1,1-diyl]bis(phosphonic acid) [Kosikowska 2016]; [2-[3,5-bis(trifluoromethyl)anilino]ethane-1,1-diyl]bis(phosphonic acid) [Kosikowska 2016]; [[(2,3-dihydro-1H-inden-5-yl)amino]methylene]bis(phosphonic acid) [Kosikowska 2016]; [[(5,6,7,8-tetrahydronaphthalen-2-yl)amino]methylene]bis(phosphonic acid) [Kosikowska 2016]; [[3-(trifluoromethyl)anilino]methylene]bis(phosphonic acid) [Kosikowska 2016]; (1R,3R)-1-amino-3-(hydroxy(methyl)phosphoryl)cyclohexane-1-carboxylic acid [Mowbray 2014]; (1R,3R)-1-amino-3-(hydroxy(methyl)phosphoryl)cyclopentane-1-carboxylic acid [Mowbray 2014]; (2R)-2-amino-4-(hydroxyamino)butanoic acid [Mowbray 2014]; (2R)-2-amino-4-(S-methane-N-phosphonosulfonimidoyl)butanoic acid [Mowbray 2014]; (2R)-2-amino-4-(S-methanesulfonimidoyl)butanoic acid [Mowbray 2014]; (5S)-5-hydroxy-D-lysine [Mowbray 2014]; 1-[(3,4-dichlorophenyl)methyl]-3,7-dimethyl-8-(morpholin-4-yl)-3,7-dihydro-1H-purine-2,6-dione [Mowbray 2014]; 1-[(3,4-dichlorophenyl)methyl]-8-[(2-methoxyethyl)amino]-3,7-dimethyl-3,7-dihydro-1H-purine-2,6-dione [Mowbray 2014]; 2-amino-2-ethyl-4-[hydroxy(methyl)phosphoryl]butanoic acid [Mowbray 2014]; 2-amino-4-(methanesulfinyl)butanoic acid (60% inhibition at 10 mM) [Mowbray 2014]; 2-amino-4-(methanesulfonyl)butanoic acid (78% inhibition at 10 mM) [Mowbray 2014]; 2-amino-4-phosphonobutanoic acid [Mowbray 2014]
Inhibitors (-) in Mycobacterium tuberculosis: 2-amino-4-sulfamoylbutanoic acid [Mowbray 2014]; 2-amino-4-[(aminomethyl)(hydroxy)phosphoryl]butanoic acid [Mowbray 2014]; 2-[(1H-benzimidazol-1-yl)methoxy]ethyl diethyl phosphate (competitive versus ATP) [Mowbray 2014]; 2-[4-[6-bromo-3-(butylamino)imidazo[1,2-a]pyridin-2-yl]phenoxy]acetamide [Mowbray 2014]; 2-[4-[6-bromo-3-(butylamino)imidazo[1,2-a]pyridin-2-yl]phenoxy]ethan-1-ol [Mowbray 2014]; 2-[[4-[6-bromo-3-(butylamino)imidazo[1,2-a]pyridin-2-yl]phenyl](methyl)amino]ethan-1-ol [Mowbray 2014]; 3-[6-bromo-3-(butylamino)imidazo[1,2-a]pyridin-2-yl]benzoic acid [Mowbray 2014]; 3-[6-bromo-3-(butylamino)imidazo[1,2-a]pyridin-2-yl]phenol [Mowbray 2014]; 4-[(oxan-2-yl)oxy]-1-(prop-2-en-1-yl)-1H-pyrazolo[3,4-d]pyrimidine (competitive versus ATP) [Mowbray 2014]; 4-[hydroxy(methyl)phosphoryl]homoserine [Mowbray 2014]; 4-[hydroxy(methyl)phosphoryl]isovaline [Mowbray 2014]; 4-[hydroxy(methyl)phosphoryl]norvaline [Mowbray 2014]; 5-[6-bromo-3-(butylamino)imidazo[1,2-a]pyridin-2-yl]-2-methoxyphenol [Mowbray 2014]; 6-bromo-N-butyl-2-[4-[2-(dimethylamino)ethoxy]phenyl]imidazo[1,2-a]pyridin-3-amine [Mowbray 2014]; diethyl [2-(3-hydroxyanilino)-2-oxoethyl]phosphonate (competitive versus ATP) [Mowbray 2014]; methionine sulfoximine (MSO, originally isolated from the maize protein zein after treatment with nitrogen trichloride, targets the amino acid-binding site of the enzyme. Treatment of Mycobacterium tuberculosis with MSO inhibits both cell wall formation and bacterial growth. MSO initially binds as a competitive inhibitor and undergoes rapid phosphorylation by the glutamate synthetase, producing the active form, methionine sulfoximine phosphate (MSO-P). MSO-P binds essentially irreversibly to the active site, preventing entry of the glutamate substrate. The configuration of the two stereocenters is important for inhibitory activity. The (S,S)-diastereomer is 10times more potent than the (S,R)-isomer) [Mowbray 2014]; in contrast to methionine sulfoximine, MSO, the sulfone and sulfoxide analogues are weak, reversible enzyme inhibitors. Poor or no inhibition by 2-amino-4-(ethanesulfonyl)butanoic acid and amino[3-(methanesulfonyl)phenyl]acetic acid [Mowbray 2014]; N-(1,1-dioxo-1lambda6-thiolan-3-yl)glycine [Mowbray 2014]; N-[(2S)-2-amino-4-[hydroxy(methyl)phosphoryl]butanoyl]-L-alanyl-L-alanine [Mowbray 2014]; Phosphinothricin (targets the amino acid-binding site of the enzyme) [Mowbray 2014]; [4-[6-bromo-3-(butylamino)imidazo[1,2-a]pyridin-2-yl]phenoxy]acetic acid [Mowbray 2014]
IC50 in Mycobacterium tuberculosis: 3 mM for L-methionine S-sulfoximine (IC50: 3 mM) [Singh 2005]; 0.0019 mM for Phosphinothricin (pH 7.5, 22°C) [Nordqvist 2008]; 0.026 mM for 2-amino-4-(hydroxyamino)butanoic acid (pH 7.5, 22°C) [Nordqvist 2008]; 0.033 mM for (2S)-2-amino-4-(methylsulfonyl)butanoic acid (pH 7.5, 22°C) [Nordqvist 2008]; 0.051 mM for L-methionine-(S)-sulfoximine (pH 7.5, 22°C) [Nordqvist 2008]; 0.056-0.058 mM for (2S,5R)-2,6-diamino-5-hydroxyhexanoic acid (dependent on the solvent, pH 7.5, 22°C) [Nordqvist 2008]; 0.076 mM for Phosphinothricin (pH 7.5, 22°C) [Nordqvist 2008]; 0.081 mM for L-methionine sulfoximine (pH 7.5, 22°C) [Nordqvist 2008]; 0.00038 mM for 3-[6-bromo-3-(cyclopentylamino)imidazo[1,2-a]pyridin-2-yl]benzoic acid [Odell 2009]; 0.0033 mM for 3-[6-bromo-3-(cyclopentylamino)imidazo[1,2-a]pyridin-2-yl]phenol [Odell 2009]; 0.0048 mM for 5-[6-iodo-3-(cyclopentylamino)imidazo[1,2-a]pyridin-2-yl]-2-methoxyphenol [Odell 2009]; 0.0088 mM for 5-[6-bromo-3-(cyclopentylamino)imidazo[1,2-a]pyridin-2-yl]-2-methoxyphenol [Odell 2009]; 0.01 mM for 2-(3-aminophenyl)-6-bromo-N-cyclopentylimidazo[1,2-a]pyridin-3-amine [Odell 2009]; 0.0132 mM for [3-[6-bromo-3-(cyclopentylamino)imidazo[1,2-a]pyridin-2-yl]phenyl]methanol [Odell 2009]; 0.0025 mM for 1-[(3,4-dichlorophenyl)methyl]-3,7-dimethyl-8-morpholin-4-yl-purine-2,6-dione [Nilsson 2009]; 0.00002 mM for 3-[2-tert-butyl-5-(pyridin-4-yl)-1H-imidazol-4-yl]quinoline (pH and temperature not specified in the publication) [Gising 2012]; 0.0012 mM for 4-[2-tert-butyl-4-(6-methoxynaphthalen-2-yl)-1H-imidazol-5-yl]-2-fluoropyridine (pH and temperature not specified in the publication) [Gising 2012]; 0.0022 mM for 4-[2-ethyl-4-(6-methoxynaphthalen-2-yl)-1H-imidazol-5-yl]pyridine (pH and temperature not specified in the publication) [Gising 2012]; 0.0031 mM for 4-[2-tert-butyl-4-(6-methoxynaphthalen-2-yl)-1H-imidazol-5-yl]pyridine (pH and temperature not specified in the publication) [Gising 2012, Mowbray 2014]; 0.025 mM for 2-tert-butyl-4-(6-methoxynaphthalen-2-yl)-5-phenyl-1H-imidazole (above, pH and temperature not specified in the publication) [Gising 2012]; 0.025 mM for 2-[2-tert-butyl-4-(6-methoxynaphthalen-2-yl)-1H-imidazol-5-yl]pyrimidine (above, pH and temperature not specified in the publication) [Gising 2012]; 0.025 mM for 3-[4-(6-methoxynaphthalen-2-yl)-5-(pyridin-4-yl)-1H-imidazol-2-yl]phenol (above, pH and temperature not specified in the publication) [Gising 2012]; 0.025 mM for 4-[4-(6-methoxynaphthalen-2-yl)-1H-imidazol-5-yl]pyridine (above, pH and temperature not specified in the publication) [Gising 2012]
IC50 in Mycobacterium tuberculosis: 0.025 mM for 4-[4-(6-methoxynaphthalen-2-yl)-2-(1H-pyrrol-2-yl)-1H-imidazol-5-yl]pyridine (above, pH and temperature not specified in the publication) [Gising 2012]; 0.025 mM for 4-[4-(6-methoxynaphthalen-2-yl)-2-(2-phenylpropan-2-yl)-1H-imidazol-5-yl]pyridine (above, pH and temperature not specified in the publication) [Gising 2012]; 0.025 mM for 4-[4-(6-methoxynaphthalen-2-yl)-2-methyl-1H-imidazol-5-yl]pyridine (above, pH and temperature not specified in the publication) [Gising 2012]; 0.025 mM for 4-[4-(6-methoxynaphthalen-2-yl)-2-phenyl-1H-imidazol-5-yl]pyridine (above, pH and temperature not specified in the publication) [Gising 2012]; 0.025 mM for 5-[2-tert-butyl-4-(6-methoxynaphthalen-2-yl)-1H-imidazol-5-yl]pyrimidine (above, pH and temperature not specified in the publication) [Gising 2012]; IC50 values of the compounds versus Mycobacterium tuberculosis cells and human Hep-G2 cells [Couturier 2015]; 0.000007 mM for 5-(but-3-en-1-yl)-9-(pyridin-3-yl)-5,10-dihydro-4H-imidazo[1,2-a]indeno[1,2-e]pyrazin-4-one (pH and temperature not specified in the publication) [Couturier 2015]; 0.00003 mM for 9-bromo-5,10-dihydro-4H-imidazo[1,2-a]indeno[1,2-e]pyrazin-4-one (pH and temperature not specified in the publication) [Couturier 2015]; 0.000031 mM for 9-(pyridin-3-yl)-5,10-dihydro-4H-imidazo[1,2-a]indeno[1,2-e]pyrazin-4-one (pH and temperature not specified in the publication) [Couturier 2015]; 0.000031 mM for 9-phenyl-5,10-dihydro-4H-imidazo[1,2-a]indeno[1,2-e]pyrazin-4-one (pH and temperature not specified in the publication) [Couturier 2015]; 0.000051 mM for 9-(3-methoxyphenyl)-5,10-dihydro-4H-imidazo[1,2-a]indeno[1,2-e]pyrazin-4-one (pH and temperature not specified in the publication) [Couturier 2015]; 0.000066 mM for 5-(3-methylbutyl)-9-(pyridin-3-yl)-5,10-dihydro-4H-imidazo[1,2-a]indeno[1,2-e]pyrazin-4-one (pH and temperature not specified in the publication) [Couturier 2015]; 0.000084 mM for 5-[3-(dimethylamino)propyl]-9-(3-methoxyphenyl)-5,10-dihydro-4H-imidazo[1,2-a]indeno[1,2-e]pyrazin-4-one (pH and temperature not specified in the publication) [Couturier 2015]; 0.000131 mM for 5-[3-(dimethylamino)propyl]-9-(pyridin-3-yl)-5,10-dihydro-4H-imidazo[1,2-a]indeno[1,2-e]pyrazin-4-one (pH and temperature not specified in the publication) [Couturier 2015]; 0.00017 mM for 5-methyl-9-phenyl-5,10-dihydro-4H-imidazo[1,2-a]indeno[1,2-e]pyrazin-4-one (pH and temperature not specified in the publication) [Couturier 2015]; 0.000219 mM for 5-(2-methoxyethyl)-9-phenyl-5,10-dihydro-4H-imidazo[1,2-a]indeno[1,2-e]pyrazin-4-one (pH and temperature not specified in the publication) [Couturier 2015]
IC50 in Mycobacterium tuberculosis: 0.000333 mM for 9-phenyl-5-(prop-2-en-1-yl)-5,10-dihydro-4H-imidazo[1,2-a]indeno[1,2-e]pyrazin-4-one (pH and temperature not specified in the publication) [Couturier 2015]; 0.000456 mM for 5-cyclopropyl-9-(pyridin-2-yl)-5,10-dihydro-4H-imidazo[1,2-a]indeno[1,2-e]pyrazin-4-one (pH and temperature not specified in the publication) [Couturier 2015]; 0.00061 mM for 9-(3-chlorophenyl)-5,10-dihydro-4H-imidazo[1,2-a]indeno[1,2-e]pyrazin-4-one (pH and temperature not specified in the publication) [Couturier 2015]; 0.000663 mM for 5-benzyl-9-phenyl-5,10-dihydro-4H-imidazo[1,2-a]indeno[1,2-e]pyrazin-4-one (pH and temperature not specified in the publication) [Couturier 2015]; 0.000857 mM for 5-[3-(dimethylamino)propyl]-9-(pyridin-2-yl)-5,10-dihydro-4H-imidazo[1,2-a]indeno[1,2-e]pyrazin-4-one (pH and temperature not specified in the publication) [Couturier 2015]; 0.0021 mM for N-(4-oxo-5,10-dihydro-4H-imidazo[1,2-a]indeno[1,2-e]pyrazin-9-yl)acetamide (pH and temperature not specified in the publication) [Couturier 2015]; 0.007 mM for 9-(quinolin-5-yl)-5,10-dihydro-4H-imidazo[1,2-a]indeno[1,2-e]pyrazin-4-one (pH and temperature not specified in the publication) [Couturier 2015]; 0.053 mM for 3,4-dichlorophenylethylidene-1-hydroxy-1,1-bisphosphonic acid (pH 7.5, 22°C) [Kosikowska 2016]; 0.082 mM for 3,5-difluorophenylaminoethylidenebisphosphonic acid (pH 7.5, 22°C) [Kosikowska 2016]; 0.082 mM for [2-(3,5-dichloroanilino)ethane-1,1-diyl]bis(phosphonic acid) (pH 7.5, 22°C) [Kosikowska 2016]; 0.104 mM for L-methionine-S-sulfoximine (pH 7.5, 22°C, recombinant enzyme) [Kosikowska 2016]; 0.125 mM for 4-methylphenylethylidene-1-hydroxy-1,1-bisphosphonic acid (pH 7.5, 22°C) [Kosikowska 2016]; 0.13 mM for [2-(4-chlorophenyl)-1-hydroxyethane-1,1-diyl]bis(phosphonic acid) (pH 7.5, 22°C) [Kosikowska 2016]; 0.168 mM for [2-[3,5-bis(trifluoromethyl)anilino]ethane-1,1-diyl]bis(phosphonic acid) (pH 7.5, 22°C) [Kosikowska 2016]; 0.174 mM for N-phenylaminoethalidenebisphosphonic acid (pH 7.5, 22°C) [Kosikowska 2016]; 0.178 mM for [2-(2,3-dichlorophenyl)-1-hydroxyethane-1,1-diyl]bis(phosphonic acid) (pH 7.5, 22°C) [Kosikowska 2016]; 0.18 mM for [2-(2,6-dichloroanilino)ethane-1,1-diyl]bis(phosphonic acid) (pH 7.5, 22°C) [Kosikowska 2016]; 0.186 mM for [(2-chloro-3-methylphenyl)(hydroxy)methylene]bis(phosphonic acid) (pH 7.5, 22°C) [Kosikowska 2016]; 0.194 mM for [2-(2,6-dichlorophenyl)-1-hydroxyethane-1,1-diyl]bis(phosphonic acid) (pH 7.5, 22°C) [Kosikowska 2016]

References:
[Harth 1997] Harth, G.; Horwitz, M.A. Expression and efficient export of enzymatically active Mycobacterium tuberculosis glutamine synthetase in Mycobacterium smegmatis and evidence that the information for export is contained within the protein (1997), J. Biol. Chem., 272, 22728-22735.
[Harth 1994] Harth, G.; Clemens, D.L.; Horwitz, M.A. Glutamine synthetase of Mycobacterium tuberculosis: extracellular release and characterization of its enzymatic activity (1994), Proc. Natl. Acad. Sci. USA, 91, 9342-9346.
[Gill 2002] Gill, H.S.; Pfluegl, G.M.; Eisenberg, D. Multicopy crystallographic refinement of a relaxed glutamine synthetase from Mycobacterium tuberculosis highlights flexible loops in the enzymatic mechanism and its regulation (2002), Biochemistry, 41, 9863-9872.
[Mehta 2004] Mehta, R.; Pearson, J.T.; Mahajan, S.; Nath, A.; Hickey, M.J.; Sherman, D.R.; Atkins, W.M. Adenylylation and catalytic properties of Mycobacterium tuberculosis glutamine synthetase expressed in Escherichia coli versus Mycobacteria (2004), J. Biol. Chem., 279, 22477-22482.
[Singh 2005] Singh, U.; Panchanadikar, V.; Sarkar, D. Development of a simple assay protocol for high-throughput screening of Mycobacterium tuberculosis glutamine synthetase for the identification of novel inhibitors (2005), J. Biomol. Screen., 10, 725-729.
[Krajewski 2005] Krajewski, W.W.; Jones, T.A.; Mowbray, S.L. Structure of Mycobacterium tuberculosis glutamine synthetase in complex with a transition-state mimic provides functional insights (2005), Proc. Natl. Acad. Sci. USA, 102, 10499-10504.
[Nordqvist 2008] Nordqvist, A.; Nilsson, M.T.; Roettger, S.; Odell, L.R.; Krajewski, W.W.; Evalena Andersson, C.; Larhed, M.; Mowbray, S.L.; Karlen, A. Evaluation of the amino acid binding site of Mycobacterium tuberculosis glutamine synthetase for drug discovery (2008), Bioorg. Med. Chem., 16, 5501-5513.
[Harper 2008] Harper, C.; Hayward, D.; Wiid, I.; van Helden, P. Regulation of nitrogen metabolism in Mycobacterium tuberculosis: a comparison with mechanisms in Corynebacterium glutamicum and Streptomyces coelicolor (2008), IUBMB Life, 60, 643-650.
[Berlicki 2008] Berlicki, L. Inhibitors of glutamine synthetase and their potential application in medicine (2008), Mini Rev. Med. Chem., 8, 869-878.
[Harth 2005] Harth, G.; a-Gali, S.M.; Tullius, M.V.; Horwitz, M.A. All four Mycobacterium tuberculosis glnA genes encode glutamine synthetase activities but only GlnA1 is abundantly expressed and essential for bacterial homeostasis (2005), Mol. Microbiol., 58, 1157-1172.
[Hotter 2008] Hotter, G.S.; Mouat, P.; Collins, D.M. Independent transcription of glutamine synthetase (glnA2) and glutamine synthetase adenylyltransferase (glnE) in Mycobacterium bovis and Mycobacterium tuberculosis (2008), Tuberculosis, 88, 382-389.
[Odell 2009] Odell, L.R.; Nilsson, M.T.; Gising, J.; Lagerlund, O.; Muthas, D.; Nordqvist, A.; Karlen, A.; Larhed, M. Functionalized 3-amino-imidazo[1,2-a]pyridines: a novel class of drug-like Mycobacterium tuberculosis glutamine synthetase inhibitors (2009), Bioorg. Med. Chem. Lett., 19, 4790-4793.
[Nilsson 2009] Nilsson, M.T.; Krajewski, W.W.; Yellagunda, S.; Prabhumurthy, S.; Chamarahally, G.N.; Siddamadappa, C.; Srinivasa, B.R.; Yahiaoui, S.; Larhed, M.; Karlen, A.; Jones, T.A.; Mowbray, S.L. Structural basis for the inhibition of Mycobacterium tuberculosis glutamine synthetase by novel ATP-competitive inhibitors (2009), J. Mol. Biol., 393, 504-513.
[Gising 2012] Gising, J.; Nilsson, M.T.; Odell, L.R.; Yahiaoui, S.; Lindh, M.; Iyer, H.; Sinha, A.M.; Srinivasa, B.R.; Larhed, M.; Mowbray, S.L.; Karlen, A. Trisubstituted imidazoles as Mycobacterium tuberculosis glutamine synthetase inhibitors (2012), J. Med. Chem., 55, 2894-2898.
[Couturier 2015] Couturier, C.; Silve, S.; Morales, R.; Pessegue, B.; Llopart, S.; Nair, A.; Bauer, A.; Scheiper, B.; Poeverlein, C.; Ganzhorn, A.; Lagrange, S.; Bacque, E. Nanomolar inhibitors of Mycobacterium tuberculosis glutamine synthetase 1 synthesis, biological evaluation and X-ray crystallographic studies (2015), Bioorg. Med. Chem. Lett., 25, 1455-1459 .
[Kosikowska 2016] Kosikowska, P.; Bochno, M.; Macegoniuk, K.; Forlani, G.; Kafarski, P.; Berlicki, L. Bisphosphonic acids as effective inhibitors of Mycobacterium tuberculosis glutamine synthetase (2016), J. Enzyme Inhib. Med. Chem., 31, 931-938 .
[Mowbray 2014] Mowbray, S.; Kathiravan, M.; Pandey, A.; Odell, L. Inhibition of glutamine synthetase a potential drug target in Mycobacterium tuberculosis (2014), Molecules, 19, 13161-13176 .